# ecotin precursor (eco, PA2755)

Organism: Pseudomonas aeruginosa PAO1
Location: Periplasmic
General function: cellular protein metabolic process
Specific function: serine-type peptidase activity

## Gene Ontology
Function: serine-type peptidase activity
Process: cellular protein metabolic process